glutarate-semialdehyde dehydrogenase
EC 1.2.1.20
Class: Oxidoreductases > Acting on the aldehyde or oxo group of donors > With NAD+ or NADP+ as acceptor
Systematic name: glutarate-semialdehyde:NADP+ oxidoreductase
Also called: glutarate semialdehyde dehydrogenase; davD (gene name)

[Reaction]
* 5-oxopentanoate + NADP+ + H2O = glutarate + NADPH + H+

[Reactions in KEGG]
* 5-Oxopentanoate + NAD+ + H2O <=> Glutarate + NADH + H+ (R02401)

[Substrates]
* 5-oxopentanoate; NADP+; H2O

[Products]
* glutarate; NADPH; H+

[Pathways]
* Lysine degradation (map00310)
* Metabolic pathways (map01100)
* Microbial metabolism in diverse environments (map01120)

[Comment]
* The enzyme, characterized from multiple Pseudomonas strains, participates in L-lysine degradation. Unlike earlier claims, it prefers NADP+ to NAD+.

[Orthologs]
* succinate-semialdehyde dehydrogenase / glutarate-semialdehyde dehydrogenase (gabD, K00135): budding yeast UGA2; E. coli gabD

[History]
* EC 1.2.1.20 created 1965, modified 2021

[References]
* ICHIHARA A and ICHIHARA EA. Metabolism of L-lysine by bacterial enzymes. V. Glutaric semialdehyde dehydrogenase. J Biochem 49:154-7 (1961) PMID:13717359
* Chang Y F and Adams E. Glutaric semialdehyde dehydrogenase (Pseudomonas putida). Methods Enzymol 17B:166-171 (1971)
* Fothergill JC and Guest JR. Catabolism of L-lysine by Pseudomonas aeruginosa. J Gen Microbiol 99:139-55 (1977) PMID:405455
* Chang YF and Adams E. Glutarate semialdehyde dehydrogenase of Pseudomonas. Purification, properties, and relation to L-lysine catabolism. J Biol Chem 252:7979-86 (1977) PMID:914857
* Yamanishi Y et al. Prediction of missing enzyme genes in a bacterial metabolic network. Reconstruction of the lysine-degradation pathway of Pseudomonas aeruginosa. FEBS J 274:2262-73 (2007) PMID:17388807
